Pathway figure: Newly identified APA-linked cancer susceptibility genes are enriched in metabolic reprogramming and apoptosis-related pathways
Paper: A distinct class of pan-cancer susceptibility genes revealed by an alternative polyadenylation transcriptome-wide association study. Hui Chen, et al. Nat Commun. 2024;15(NA). PMC10897204, F6
Automatic matches of the figure's words to Homo sapiens gene names (unchecked): BAK1, HMGN3, SMG9, TERT, KRAS, PIK3R1, KANSL1L, PIK3CA, FAS, TP53, ARMC10, GAMT, NOTCH1, PBXIP1, NFIX, PREX1, AKT1, TMEM138, VPS9D1-AS1, CASP10, CMC2, SCAP, ATG10, MAP2K1, CBX8, POLR3C, UTP4, FBLN2, SGSM3, VPS35, CHEK2, STRADB, HERC2P9, ZNF276, BRCA2, MXRA7, BRCA1, MAU2, ZNF346, POLR2J, RASA4, SNX17, TLK1, FGF10, FAM177A1, NCF1, RUNDC1, STXBP4, SLC17A9, SPATA33, ARL14EP, BBS2, PAX8-AS1, PHF5A, TKT, SPG7, BPTF, DMXL2, SRP14, MMAB, SRC, CHMP4A, YIPF4, NBPF19, CALHM6, SUPT4H1, CYBC1, PLEKHO1, SLC25A37, STRADA, RAF1, NDRG1, RNF181, CFLAR, GGCX, NPEPPSP1, PTEN

Caption: APA-linked genes are connected in protein–protein interaction (PPI) networks with known cancer-risk genes, such as CASP8 in breast and skin cancer. Pathway enrichment analysis shows that 3′aTWAS genes are enriched in cancer-related pathways, including the metabolic reprogramming pathway like intracellular protein transport (P = 1.13 × 10−2, the apoptosis-related pathway (P = 8.75 × 10−4) and TRAIL signaling pathway (P = 6.07 × 10-4). Each node represents one APA-linked gene. Blue links between nodes represent a negative Z-score in 3′aTWAS, implying that usage of the short 3′UTR increases cancer risk, whereas red lines represent positive z-scores, indicating that usage of the longer 3′UTR leads to increased cancer risk. Gray dashed line indicated the PPI interactions between APA genes and the known cancer genes in CGC
